# PGM1
Type: protein
Organism: Homo sapiens
Identifier: P36871
Protein name: Phosphoglucomutase-1

Curated causal relations that act on it:
- PAK1 (Serine/threonine-protein kinase PAK 1) up-regulates PGM1 by phosphorylation at Thr467 (SANDKVYtVEKADNF).
  Evidence (PMID 15378030; Homo sapiens, leukemia cell): The signaling kinase p21-activated kinase 1 (pak1) binds to, phosphorylates and enhances the enzymatic activity of phosphoglucomutase 1 (pgm),
- PKN1 (Serine/threonine-protein kinase N1) up-regulates PGM1 by phosphorylation at Thr467 (SANDKVYtVEKADNF).
  Evidence (PMID 15378030; Homo sapiens, leukemia cell): Pak1-mediated phosphorylation of pgm selectively on threonine 466 significantly increased pgm enzymatic activity